Curated chemical-gene interactions, Comparative Toxicogenomics Database
Organism: Rodentia

Interactions in context:
- the compound inhibits the reaction [Morphine results in increased expression of BDNF mRNA] (PMID 15647486)
- the compound inhibits the reaction [Morphine results in increased phosphorylation of MAPK1 protein] (PMID 15647486)
- the compound inhibits the reaction [Morphine results in increased phosphorylation of MAPK3 protein] (PMID 15647486)

Effects on cell and tissue processes:
- the compound results in increased positive regulation of intracellular estrogen receptor signaling pathway, in Uterus (PMID 30192161)

Compound: Genistein (MeSH D019833)
